beta-erythro-methylmalate (cpd24703) in ModelSEED biochemistry

formula C5H6O5, charge -2, mass 148.0; SMILES C[C@H](C(=O)[O-])[C@@H](O)C(=O)[O-]; InChIKey NPYQJIHHTGFBLN-STHAYSLISA-L

Synonyms: (2R,3S)-3-methylmalate; D-erythro-3-methylmalate; beta-methyl-D-malate; erythro-beta-methyl-D-malate

MetaCyc CPD-7066

Formed in:
- H2O + Citraconate <=> beta-erythro-methylmalate (rxn24418)
- H2O + Glyoxalate + Propionyl-CoA <=> CoA + H+ + beta-erythro-methylmalate (rxn47372)
Consumed in:
- NAD + beta-erythro-methylmalate <=> NADH + CO2 + 2-Oxobutyrate (rxn24419)
- NAD + beta-erythro-methylmalate <=> NADH + H+ + Methyloxaloacetate (rxn45477)